ITGA1: innate immunity interactions
Curated in InnateDB. Organism: Homo sapiens.

- LGALS8 interacts with ITGA1 (physical association). pull down, T cell, T-lymphocyte cell line, PMID 16368432